Enzyme class EC 3.4.-.-: Hydrolases > Acting on peptide bonds (peptidases)

Members:

- EC 3.4.1.-: alpha-Amino-acyl-peptide hydrolases
- EC 3.4.2.-: Peptidyl-amino-acid hydrolases
- EC 3.4.3.-: Dipeptide hydrolases
- EC 3.4.4.-: Peptidyl peptide hydrolases
- EC 3.4.11.-: Aminopeptidases
- EC 3.4.12.-: Peptidylamino-acid hydrolases or acylamino-acid hydrolases
- EC 3.4.13.-: Dipeptidases
- EC 3.4.14.-: Dipeptidyl-peptidases and tripeptidyl-peptidases
- EC 3.4.15.-: Peptidyl-dipeptidases
- EC 3.4.16.-: Serine-type carboxypeptidases
- EC 3.4.17.-: Metallocarboxypeptidases
- EC 3.4.18.-: Cysteine-type carboxypeptidases
- EC 3.4.19.-: Omega peptidases
- EC 3.4.21.-: Serine endopeptidases
- EC 3.4.22.-: Cysteine endopeptidases
- EC 3.4.23.-: Aspartic endopeptidases
- EC 3.4.24.-: Metalloendopeptidases
- EC 3.4.25.-: Threonine endopeptidases
- EC 3.4.26.-: Glutamic endopeptidases
- EC 3.4.99.-: Endopeptidases of unknown catalytic mechanism
